Genes associated with paclitaxel (A) and gemcitabine (B) mechanism of action (direct targets, metabolizing enzymes), genes previously associated with resistance, and stable genes in the biological pathways targets
Genomic signatures for paclitaxel and gemcitabine resistance in breast cancer derived by machine learning. Stephanie N. Dorman, et al. Mol Oncol. 2016 Jan;10(1):85-100. PMC5528934, F2

Genes associated with paclitaxel (A) and gemcitabine (B) mechanism of action (direct targets, metabolizing enzymes), genes previously associated with resistance, and stable genes in the biological pathways targets. Genes with an asterisk (*) are stable genes (Park et al., 2012). Genes highlighted in red showed a positive correlation (within dimension 1 and/or dimension 2) between gene expression or copy number, and resistance in the MFA, whereas genes highlighted in blue demonstrated a negative correlation. Genes outlined in dark grey are those included in the final predictive model that was derived using the SVM. Red T‐shaped bars indicate the genes that paclitaxel directly binds/inhibits. Genes outlined in light grey (ie. BAX/BAK) were not included in the analysis because they were not stable genes in the BCL2 pathway.

Automatic matches of the figure's words to Homo sapiens gene names (unchecked): SLCO1B3, BMF, BAX, C3, CYP2C8, BCL2L1, BAD, BCL2, TUBB1, TUBB4B, MAPT, MAP4, MAP2, TUBB4A, ABCC1, ABCB1, ABCC10, ABCB11, BCAP29, CNGA3, FGF2, GBP1, OPRK1, TMEM243, BIRC5, CSAG2, FN1, NFKB2, TLR6, TWIST1, SLC29A1, NT5C, SLC29A2, SLC28A1, DCK, DCTD, SLC28A3, CDA, TYMS, CMPK1, AK1, RRM1, RRM2, NME1, RRM2B, CTPS1
